IGFBP1 (Homo sapiens): relations recorded in Comparative Toxicogenomics Database
Gene-to-gene relations here were derived automatically, often by joining two papers through a shared chemical. They need not mean that one gene acts on the other.

IGFBP1 has its expression controlled by BMP7 [PMID 20085912]; EZH2 [PMID 21903722]; IFNG [PMID 32781018]; NR1I2 [PMID 21127053]; PLD1 [PMID 17065600].
IGFBP1 has its state changed by ADCYAP1 [PMID 19926922, 20085912, 26604029]; ADCYAP1R1 [PMID 19926922, 20085912, 26604029]; ADIPOQ [PMID 19081562, 20085912, 26604029]; AKR1C3 [PMID 19010312, 20036328, 20085912]; AKR1C4 [PMID 20085912, 21570127, 26604029]; BMP15 [PMID 20085912, 22366471]; BMP2 [PMID 20085912, 20639315, 23313114, 26604029]; BMP7 [PMID 20085912]; CGA [PMID 19501113, 20085912, 20378682, 20926582, 22451503, 26604029]; CGB3 [PMID 8263139, 16085667, 18191855, 18832102, 19368227, 19541795 and 14 more]; CGB5 [PMID 8263139, 16085667, 18191855, 18832102, 19368227, 19541795 and 14 more]; CGB8 [PMID 8263139, 16085667, 18191855, 18832102, 19368227, 19541795 and 14 more]; COMT [PMID 15288375, 20085912]; CRH [PMID 17170093, 20085912, 26604029]; CX3CL1 [PMID 18292196, 20085912, 26604029]; CYP11A1 [PMID 11502818, 15819722, 20085912, 26604029]; CYP19A1 [PMID 9435150, 16024248, 16030167, 16054388, 16569475, 20085912 and 4 more]; CYP1A1 [PMID 20085912, 31374317]; CYP2C19 [PMID 9714305, 20085912]; ESR1 [PMID 16061840, 20085912]; ESRRA [PMID 20085912, 20351196]; F2 [PMID 20085912, 22207716, 26604029]; F2R [PMID 20085912, 22207716, 26604029]; F2RL3 [PMID 20085912, 22207716, 26604029]; FGF8 [PMID 20085912].
IGFBP1 has its state changed by FGF9 [PMID 20085912, 22798350, 22872763, 26604029]; FOXO1 [PMID 16709600]; FSHB [PMID 8263139, 17028438, 17099214, 17656051, 18325989, 18511507 and 24 more]; GDF9 [PMID 20085912, 22366471]; GNRH1 [PMID 19261682, 20085912, 26604029]; GSTA1 [PMID 20085912, 23650189, 26604029]; GSTA3 [PMID 18426392, 20085912, 23650189, 26604029]; HSD17B1 [PMID 16054388, 18855374, 20085912]; HSD17B12 [PMID 16166196, 17280614, 17641292, 20085912]; HSD17B2 [PMID 16054388, 20085912]; HSD17B4 [PMID 16054388, 20085912]; HSD17B7 [PMID 16054388, 20085912]; HSD3B1 [PMID 16054388, 20085912, 26604029]; IGF1 [PMID 17656051, 19081562, 20085912, 21239528, 21315524, 21885231 and 5 more]; IGF2 [PMID 20085912, 24055520]; LEP [PMID 19849856, 20085912, 26604029]; LEPR [PMID 19849856, 20085912, 26604029]; LHB [PMID 8263139, 16740971, 17154301, 19394185, 19617652, 19926922 and 10 more]; NAMPT [PMID 20085912, 23315983, 26604029]; NOG [PMID 20085912, 20639315, 26604029]; NR5A1 [PMID 20045459, 20085912, 26604029]; PAEP [PMID 15852231, 20085912, 26604029]; PAPPA [PMID 20085912, 20130263, 26604029]; POMC [PMID 19489000, 20085912, 21332028, 26604029]; PRL [PMID 2943108, 12650681, 20085912, 26604029].
IGFBP1 has its state changed by RAD50 [PMID 20085912, 21520325, 26604029]; SMAD2 [PMID 20085912, 26604029]; SMAD3 [PMID 20085912, 26604029]; SULT1E1 [PMID 20085912]; TGFB1 [PMID 18511507, 18635743, 20085912, 26604029]; TNF [PMID 16030167, 16891052, 19092986, 20085912, 26604029]; VIP [PMID 19926922, 20085912, 26604029].
IGFBP1 is affected by 1-methylphenanthrene [PMID 17690111]; 1-naphthyl isothiocyanate [PMID 27344345]; 17beta-estradiol [PMID 11756571, 12093828, 12154049, 17404688, 17484513, 20085912 and 5 more]; 17beta-hydroxy-5alpha-androstan-3-one [PMID 29581250]; 2,2'-bipyridine [PMID 19924283]; 2,3,7,8-tetrachlorodibenzodioxine [PMID 15056799, 15496506, 16054898, 16697128, 16960034, 18178546 and 14 more]; 2-hydroxy-17beta-estradiol [PMID 32781018]; 3',5'-cyclic AMP [PMID 31953017, 32446389, 32781018]; 4,4'-sulfonyldiphenol [PMID 31601247]; 4-hydroxy-17beta-estradiol [PMID 32781018]; 5-azacytidine [PMID 20823114]; 8-Br-cAMP [PMID 16709600, 17065600, 18815356, 20147733, 21273127, 21903722 and 1 more]; Archazolid B [PMID 25218289]; Arsenic Trioxide [PMID 27430728]; BKM120 [PMID 36139627]; CH-223191 [PMID 32781018]; L-tryptophan [PMID 32781018]; N-Nitrosopyrrolidine [PMID 32234424]; N-acetyl-L-cysteine [PMID 26138014]; N-nitrosodiethylamine [PMID 12771043, 17942915, 19638242, 21527772, 24535843]; NAD [PMID 32781018]; Resveratrol [PMID 12154049, 16236254, 23557933]; afimoxifene [PMID 12154049]; aflatoxin B1 [PMID 15890375, 20106945, 21632981, 21641981, 25378103, 27153756 and 1 more]; amiodarone [PMID 27089845].
IGFBP1 is affected by arsenite(3-) [PMID 31646340]; atazanavir sulfate [PMID 33819548]; benzo[a]pyrene [PMID 16269432, 17690111, 20106945, 21632981, 21871943, 22316170 and 4 more]; benzo[a]pyrene diol epoxide I [PMID 26238291]; benzo[b]fluoranthene [PMID 16269432, 17690111]; beta-naphthoflavone [PMID 19737606]; bicalutamide [PMID 16847815]; bisphenol A [PMID 21273127, 26604029, 27979917, 30245210, 30816183, 30903817 and 4 more]; bucladesine [PMID 12093828, 20823114, 30328349]; butan-1-ol [PMID 17065600]; butanal [PMID 26079696]; cadmium atom [PMID 31646340]; cadmium dichloride [PMID 26138014]; caffeine [PMID 11793227]; calcitriol [PMID 21592394]; cannabidiol [PMID 31953017]; carbamazepine [PMID 24752500]; chenodeoxycholic acid [PMID 33819548]; chlorpromazine [PMID 15924885]; cisplatin [PMID 27392435]; clotrimazole [PMID 12659874]; clozapine [PMID 36482696]; colforsin daropate hydrochloride [PMID 12093828, 31154070]; copper(II) sulfate [PMID 19549813]; cortisol [PMID 23275455].
IGFBP1 is affected by curcumin [PMID 27430728]; cyclosporin A [PMID 20106945, 21632981, 21865292, 27089845, 27989131, 33819548 and 1 more]; deoxycholic acid [PMID 27089845, 33819548]; dexamethasone [PMID 18483179, 23275455]; dibenz[a,h]anthracene [PMID 16269432, 17690111]; dibenzo[a,l]pyrene [PMID 16269432, 17690111]; diclofenac [PMID 24752500]; dioxygen [PMID 19924283]; doxorubicin [PMID 29803840]; fulvestrant [PMID 31646340]; glycochenodeoxycholic acid [PMID 33819548]; glycocholic acid [PMID 33819548]; glycodeoxycholic acid [PMID 33819548]; indirubin [PMID 15056799]; kynurenine [PMID 32781018]; leflunomide [PMID 24136188, 28988120]; lisinopril dihydrate [PMID 9663927]; medroxyprogesterone acetate [PMID 11756571, 12093828, 16709600, 20685861, 20823114, 21903722 and 4 more]; metformin [PMID 21316309, 31324951]; mifepristone [PMID 26604029]; nefazodone [PMID 33819548]; nickel dichloride [PMID 21455298]; ochratoxin A [PMID 19287073]; paracetamol [PMID 11793227, 15120968, 17202762, 17522070, 17585979, 29067470 and 1 more]; perfluorononanoic acid [PMID 32588087].
IGFBP1 is affected by perfluorooctane-1-sulfonic acid [PMID 19162173, 33772556, 36864359]; perfluorooctanoic acid [PMID 19162173, 26879310, 28511854, 33772556]; phenobarbital [PMID 12659874, 19084549, 19159669, 19162173, 19482888]; progesterone [PMID 15501902, 17404688, 17484513, 18753603, 18815356, 19690047 and 7 more]; propanal [PMID 26079696]; quercetin [PMID 21632981]; quinolin-8-ol [PMID 21632981]; rifampicin [PMID 21127053]; silicon dioxide [PMID 25895662]; sotorasib [PMID 36139627]; succimer [PMID 26378955]; tamoxifen [PMID 16847815, 27089845]; testosterone [PMID 21592394]; tetracycline [PMID 17522070, 27089845]; thioacetamide [PMID 11793227, 16297948]; tianeptine [PMID 27089845]; trametinib [PMID 36139627]; triclosan [PMID 26604029, 29596926, 34681664]; tris(2-butoxyethyl) phosphate [PMID 29024780]; troglitazone [PMID 12659874, 25572481]; tunicamycin [PMID 33545341]; urethane [PMID 28818685]; vandetanib [PMID 16052530]; vemurafenib [PMID 27169980].